Reaction: Phosphatidyl 1D myo 4 inositol (yeast specific) [side 1] = Phosphatidyl 1D myo 4 inositol (yeast specific) [side 2]
Mass and charge balanced. Transport between compartments.

The same reaction in each source database:
- BiGG: Phosphatidyl 1D myo 4 inositol  yeast specific C4140H7544O1600P200 [nucleus] = Phosphatidyl 1D myo 4 inositol  yeast specific C4140H7544O1600P200 [cytosol]

Names: Phosphatidyl 1D myo 4 inositol nuclear transport (yeast specific)

Source identifiers: BiGG PTD4INOtn_SC
MetaNetX MNXR103322
